17-Dehydropreakuammicine + H2O <=> 17-Dehydropreakuammicine hydrate
KEGG reaction R13382

Equation
17-Dehydropreakuammicine + H2O <=> 17-Dehydropreakuammicine hydrate

Compounds
* H2O (C00001, H2O)
* 17-Dehydropreakuammicine (C22922, C21H22N2O3)
* 17-Dehydropreakuammicine hydrate (C22961, C21H24N2O4)

Pathways
* Indole alkaloid biosynthesis (map00901)
* Biosynthesis of secondary metabolites (map01110)

Enzymes
* (19E)-geissoschizine oxidase (EC 1.14.19.80)

Orthologs
* (19E)-geissoschizine oxidase (GO, K27780)

Comment
* spontaneous
* the third step of four-step reaction (see R13381, R13342+R13329+R13382+R13331)
